Reaction: Arginyl-Prolyl-Threonine (MNXM744633) [side 1] = Arginyl-Prolyl-Threonine (MNXM744633) [side 2]
Mass and charge balanced. Transport between compartments.
Compounds:
- Arginyl-Prolyl-Threonine (MNXM744633; biggM:argprothr), C15H29N6O5, charge 1, SMILES C[C@@H](O)[C@@H](NC(=O)C1CCCN1C(=O)[C@H](N)CCCNC(N)=[NH2+])C(=O)O

The same reaction in each source database:
- BiGG: Arginyl-Prolyl-Threonine [model boundary] = Arginyl-Prolyl-Threonine [extracellular]

Names: Exchange of ArgProThr

Source identifiers: BiGG EX_argprothr_e
MetaNetX MNXR156698
